HrcA regulon
Gardnerella vaginalis 409-05, RegPrecise 3

Biological process: Heat shock response
Effector: Heat shock
Regulator family: HrcA
Regulator locus tag: HMPREF0424_0901
Regulog: HrcA - Bifidobacteriaceae
Regulator type: Transcription factor
Regulation mode: repressor
Size: 2 genes in 2 operons
Method: comparative genomics reconstruction; positions are relative to the first gene's start codon

Regulated operons:
Operon groL
  Sites: TTGGCACTCGGGTACATAGAGTGCTAA at -130 (score 7); TTAGCACTCAAGCCTTGAGAGTGATAA at -95 (score 6.8)
  groL (HMPREF0424_0717): Heat shock protein 60 family chaperone GroEL
Operon groS
  Site: TTAGCACTCGAGTTGTTAGAGTGCTAA at -140 (score 7.4)
  groS (HMPREF0424_0234): Heat shock protein 60 family co-chaperone GroES
